Pathway: heme O biosynthesis
Organism: Pyrobaculum arsenaticum (strain DSM 13514 / JCM 11321 / PZ6)

Class: Porphyrin-containing compound metabolism

Sub-pathway: heme O from protoheme
Step 1 of 1: Protoheme IX farnesyltransferase, gene ctaB (Pars_0590), UniProt A4WIG5, EC 2.5.1.141
  heme b + (2E,6E)-farnesyl diphosphate + H2O = Fe(II)-heme o + diphosphate [RHEA:28070]
  Location: Cell membrane; Multi-pass membrane protein
  Function: Converts heme B (protoheme IX) to heme O by substitution of the vinyl group on carbon 2 of heme B porphyrin ring with a hydroxyethyl farnesyl side group.
  Evidence for the pathway: by sequence model
